MNXR146489: Succinate dehydrogenase ubiquinone 6 mitochondrial

Reaction: ubiquinone-6 (MNXM1371361) + succinate (MNXM25) = ubiquinol-6 (MNXM5319) + fumarate (MNXM737340)
Mass and charge balanced.
Compounds:
- ubiquinone-6 (MNXM1371361; chebi:52971), C39H58O4, charge 0, SMILES COC1=C(OC)C(=O)C(C/C=C(\C)CC/C=C(\C)CC/C=C(\C)CC/C=C(\C)CC/C=C(\C)CCC=C(C)C)=C(C)C1=O
- succinate (MNXM25; chebi:30031), C4H4O4, charge -2, SMILES O=C([O-])CCC(=O)[O-]
- ubiquinol-6 (MNXM5319; chebi:52970), C39H60O4, charge 0, SMILES COC1=C(O)C(C)=C(C/C=C(\C)CC/C=C(\C)CC/C=C(\C)CC/C=C(\C)CC/C=C(\C)CCC=C(C)C)C(O)=C1OC
- fumarate (MNXM737340; chebi:29806), C4H2O4, charge -2, SMILES O=C([O-])/C=C/C(=O)[O-]
EC numbers: 1.3.5.1 (succinate dehydrogenase)

The same reaction in each source database:
- BiGG SUCD2_u6m (Succinate dehydrogenase ubiquinone 6 mitochondrial): Fumarate + Ubiquinol 6 C39H60O4 = Ubiquinone 6 C39H58O4 + Succinate
- MetaCyc SUCCINATE-DEHYDROGENASE-UBIQUINONE6-RXN (Fumarate dehydrogenase; Fumarate reductase; Fumaric hydrogenase; Succinic dehydrogenase; fumarate reduction; succinate dehydrogenation; succinate oxidation): ubiquinone-6 + succinate => ubiquinol-6 + fumarate
- ModelSEED rxn09417 (Succinic dehydrogenase; Fumarate dehydrogenase; Fumaric hydrogenase; SUCCINATE-DEHYDROGENASE-UBIQUINONE-RXN.m.chlamyexp.UBIQUINOL-30_UBIQUINONE-6; Succinate dehydrogenase (ubiquinone); fumarate reduction; succinate dehydrogenase (ubiquinone-6)): Succinate + Ubiquinone-6 = Fumarate + Ubiquinol-6
- ModelSEED rxn38995 (Succinic dehydrogenase; Fumarate dehydrogenase; Fumaric hydrogenase; SUCCINATE-DEHYDROGENASE-UBIQUINONE-RXN.w.chlamyexp.UBIQUINOL-30_UBIQUINONE-6; Succinate dehydrogenase (ubiquinone); fumarate reduction; succinate dehydrogenase (ubiquinone-6)): Succinate + Ubiquinone-6 = Fumarate + Ubiquinol-6
